Lipa mouse PMID:33159889
Organism: Mus musculus
Type: Gene Ontology causal activity model

Activities:
1. activity of Lipa [mutant phenotype: PMID 33159889]
   occurs in: regulatory T cell [PMID 33159889]
   is causally upstream of or within homeostasis of number of cells [mutant phenotype: PMID 33159889]

2. activity of Lipa [mutant phenotype: PMID 33159889]
   occurs in: regulatory B cell [PMID 33159889]
   is causally upstream of or within homeostasis of number of cells [mutant phenotype: PMID 33159889]

3. activity of Lipa [mutant phenotype: PMID 33159889]
   occurs in: lymph node [PMID 33159889]
   is causally upstream of or within homeostasis of number of cells [mutant phenotype: PMID 33159889]

4. activity of Lipa [mutant phenotype: PMID 33159889]
   is causally upstream of or within gene expression [mutant phenotype: PMID 33159889]

Gene products: Lipa